PIK3CA (Homo sapiens): relations recorded in PhosphoSitePlus

PIK3CA changes the state of AKT1 [PMID 1374684, 1381348, 1652056, 2466336, 2833705, 7543144 and 701 more]; RPS6KB1 [PMID 7489717, 7528328, 7545671, 9218810, 9271440, 9427642 and 288 more].
PIK3CA controls phosphorylation of AKT1 [PMID 8524413, 8617294, 8978681, 9065430, 9108028, 9109420 and 540 more]; PIK3R1 [PMID 14729945, 15932879, 28676499, 38419089]; RPS6KB1 [PMID 7489717, 7528328, 7545671, 9218810, 9271440, 9427642 and 287 more]; TPM1 [PMID 16094730, 20833797, 22673903, 23312004, 27251275].
PIK3CA has its phosphorylation controlled by SRC [PMID 20736484, 21049007, 21437283, 22461510, 24298013, 25159151 and 2 more].
PIK3CA has its state changed by SRC [PMID 1652056, 7982920, 8052307, 9029085, 9307042, 9593664 and 35 more].